ADP-L-glycero-D-manno-heptose-6-epimerase (hldD, b3619, UniProt P67910); also called ADP-L-glycero-beta-D-manno-heptose-6-epimerase, ADP-glyceromanno-heptose 6-epimerase, ADP-hep 6-epimerase, AGME

Organism: Escherichia coli K-12 MG1655
EC: 5.1.3.20
General function: Involved in catalytic activity
Specific function: Catalyzes the interconversion between ADP-D-glycero- beta-D-manno-heptose and ADP-L-glycero-beta-D-manno-heptose via an epimerization at carbon 6 of the heptose

Pathways:
ADP-L-glycero-Beta-D-manno-heptose biosynthesis (PW002095); Lipopolysaccharide biosynthesis (PW000831)

Metabolites:
ADP-D-Glycero-D-manno-heptose; ADP-L-glycero-beta-D-manno-heptose; ADP-L-Glycero-D-manno-heptose

Gene Ontology:
Function: ADP-glyceromanno-heptose 6-epimerase activity; binding; catalytic activity; coenzyme binding; cofactor binding; isomerase activity; NADP or NADPH binding; nucleotide binding; racemase and epimerase activity; racemase and epimerase activity, acting on carbohydrates and derivatives
Process: carbohydrate metabolic process; cellular metabolic process; metabolic process; primary metabolic process

References:
PMID 9278503, PMID 6337148, PMID 10896473, PMID 7929099, PMID 10089470, PMID 16738553, PMID 11751812, PMID 9298646, PMID 17316025, PMID 11313358, PMID 2198271, PMID 1861974, PMID 8041620, PMID 18723842